F420H2:quinone oxidoreductase subunit M
KEGG ortholog K22180
Symbol: fqoM
EC: 1.1.98.4

Functional classification
* KEGG Orthology (KO) > Not Included in Pathway or Brite > Unclassified: metabolism > Enzymes with EC numbers
* Enzymes > 1. Oxidoreductases > 1.1  Acting on the CH-OH group of donors > 1.1.98  With other, known, physiological acceptors > 1.1.98.4  F420H2:quinone oxidoreductase

Cross-references
* COG: COG0651
* GO: 0052755

References
* Bruggemann H et al. Structure of the F420H2:quinone oxidoreductase of Archaeoglobus fulgidus identification and overproduction of the F420H2-oxidizing subunit. Eur J Biochem 267:5810-4 (2000) doi:10.1046/j.1432-1327.2000.01657.x
